TPP regulon
Leuconostoc mesenteroides subsp. mesenteroides ATCC 8293, RegPrecise 3

Biological process: Thiamine biosynthesis
Effector: Thiamine pyrophosphate
Regulator family: RF00059
Regulog: TPP - Lactobacillaceae
Regulator type: RNA regulatory element
Size: 23 genes in 8 operons
Method: comparative genomics reconstruction; positions are relative to the first gene's start codon

Regulated operons:
Operon tenA
  Element: CTGTCCACTAGGGGT... at -176 (score 79.2)
  tenA (LEUM_1546): Thiaminase II (EC 3.5.99.2)
Operon thiM-thiD-thiE
  Element: ATAAATATCTGGGGT... at -234 (score 60)
  thiM (LEUM_0485): Hydroxyethylthiazole kinase (EC 2.7.1.50)
  thiD (LEUM_0486): Phosphomethylpyrimidine kinase (EC 2.7.4.7)
  thiE (LEUM_0487): Thiamin-phosphate pyrophosphorylase (EC 2.5.1.3)
Operon ykoE-LEUM_0768-ykoD-ykoC
  Element: ACACCAAAATCTGGG... at -409 (score 65.9)
  ykoE (LEUM_0769): Substrate-specific component YkoE of thiamin-regulated ECF transporter for HydroxyMethylPyrimidine
  LEUM_0768: hypothetical protein
  ykoD (LEUM_0767): Duplicated ATPase component YkoD of energizing module of thiamin-regulated ECF transporter for HydroxyMethylPyrimidine
  ykoC (LEUM_0766): Transmembrane component YkoC of energizing module of thiamin-regulated ECF transporter for HydroxyMethylPyrimidine
Operon thiE
  Element: ATATGTATGTCTGGG... at -223 (score 64.2)
  thiE (LEUM_1159): Thiamin-phosphate pyrophosphorylase (EC 2.5.1.3)
Operon ykoE-ykoD-ykoC
  Element: AATATTTTATCTGGG... at -213 (score 60.5)
  ykoE (LEUM_1545): Substrate-specific component YkoE of thiamin-regulated ECF transporter for HydroxyMethylPyrimidine
  ykoD (LEUM_1544): Duplicated ATPase component YkoD of energizing module of thiamin-regulated ECF transporter for HydroxyMethylPyrimidine
  ykoC (LEUM_1543): Transmembrane component YkoC of energizing module of thiamin-regulated ECF transporter for HydroxyMethylPyrimidine
Operon LEUM_0933-LEUM_0934-LEUM_0935-LEUM_0936-thiW-thiM
  Element: GCTTGTGCTAGGGGC... at -349 (score 65.3); ATAATCACTAGGGGC... at -177 (score 79.9)
  LEUM_0933: Xanthine/uracil permease
  LEUM_0934: Acyl-CoA synthetase (AMP-forming)/AMP-acid ligse II
  LEUM_0935: Acyl-CoA reductase (LuxC)
  LEUM_0936: 3-oxoacyl-acyl carrier protein reductase
  thiW (LEUM_0937): Substrate-specific component ThiW of predicted thiazole ECF transporter
  thiM (LEUM_0938): Hydroxyethylthiazole kinase (EC 2.7.1.50)
Operon LEUM_0981-LEUM_0982
  Element: TAAATAACTAGGGGC... at -176 (score 63)
  LEUM_0981: Acetylornithine deacetylase/Succinyl-diaminopimelate desuccinylase related deacylase
  LEUM_0982: hypothetical protein
Operon LEUM_1455-LEUM_1454-LEUM_1453
  Element: ATTAACATACTAGGG... at -218 (score 64.8)
  LEUM_1455: Nucleoside 2-deoxyribosyltransferase
  LEUM_1454: Thymidylate synthase
  LEUM_1453: SAM-dependent methyltransferase
